Regulon: NtrC regulon
Organism: Chromohalobacter salexigens DSM 3043
Source: RegPrecise 3
Regulator type: Transcription factor
Regulation mode: activator (repressor)
Size: 18 genes in 4 operons
Method: comparative genomics reconstruction; positions are relative to the first gene's start codon
Biological process: Nitrogen assimilation
Effector: Phosphorylated NtrB, signal histidine kinase
Regulator family: Fis
Regulator locus tag: Csal_0246
Regulog: NtrC - Oceanospirillales/Alteromonadales

Regulated operons:
Operon urtA-urtB-urtC-urtD-urtE-ureD-ureA-ureB-ureC-ureE-ureF-ureG-ureJ
  Sites: TGCACTTTTCTGGTGCT at -225 (score 4.4); TGCGCCATTTAGGTGCG at -162 (score 4.9)
  urtA (Csal_2313): Urea ABC transporter, substrate-binding component
  urtB (Csal_2312): Urea ABC transporter, permease component 1
  urtC (Csal_2311): Urea ABC transporter, permease component 2
  urtD (Csal_2310): Urea ABC transporter, ATP-binding component 1
  urtE (Csal_2309): Urea ABC transporter, ATP-binding component 2
  ureD (Csal_2308): Urease accessory protein, UreD
  ureA (Csal_2307): Urease, gamma subunit (EC 3.5.1.5)
  ureB (Csal_2306): Urease, beta subunit (EC 3.5.1.5)
  ureC (Csal_2305): Urease, alpha subunit (EC 3.5.1.5)
  ureE (Csal_2304): Urease accessory protein, UreE
  ureF (Csal_2303): Urease accessory protein, UreF
  ureG (Csal_2302): Urease accessory protein, UreG
  ureJ (Csal_2301): Urease accessory protein, UreJ
Operon glnK-amtB
  Site: TGCGCCATGTTGGTGCA at -191 (score 5.2)
  glnK (Csal_3161): Nitrogen regulatory protein P-II
  amtB (Csal_3162): Ammonium transporter
Operon glnA
  Sites: TGCACCCAAATGGTGCA at -303 (score 5.3); TGCACCTTCATGATGCT at -272 (score 4.3)
  glnA (Csal_0243): Glutamine synthetase type I (EC 6.3.1.2)
Operon ntrB-ntrC
  Site: TGCACTAATTTGGTGCA at -98 (score 5.7)
  ntrB (Csal_0245): Nitrogen regulation protein NR(II) (EC 2.7.3.-)
  ntrC (Csal_0246): Nitrogen regulation protein NR(I), Fis family
